Text mining of the figure suggests these Homo sapiens genes: IL25, PLCG2, TRPM5, SPIB, CHAT

Caption: Molecular and cellular signaling of intestinal tuft cells in response to infections. (by Figdraw 2.0). Left panels: Tuft cell detection of bacterial and viral infections. Upper left: Overview of tuft cells recognizing bacterial and viral pathogens. Lower left: Magnified view of molecular mechanisms. Bacterial metabolite N-C11-G from Shigella is recognized by Vmn2r26 GPCR expressed on tuft cells, activating PLCγ2-Ca2+ signaling pathway. This leads to PGs production and SpiB-induced tuft cell hyperplasia. Norovirus binds to CD300lf receptors on tuft cells, leading to viral replication. Rotavirus triggers tuft cell activation through an unknown receptor, resulting in ISG expression that contributes to antiviral defense. Enteroviruses upregulate IL-25 expression and induce tuft cell expansion through folate metabolism, but it is uncertain whether it activates type 2 immune responses. Right panels: Tuft cell-mediated response to parasitic infections. Upper right: Overview of tuft cells in anti-parasitic immunity. Tuft cells detect parasite metabolites and produce IL-25 and LTs, which activate ILC2 to secrete IL-13. IL-13 binds to IL4Rα on intestinal stem cells, promoting differentiation into tuft cells and goblet cells. Goblet cells secrete mucus to aid in parasite clearance, establishing the tuft cell-ILC2 circuit. However, PGs counteract IL-13 effects. Moreover, tuft cells secrete Ach which can directly inhibit helminth reproduction or act on adjacent epithelial cells, inducing chloride secretion followed by water secretion, thereby promoting worm expulsion. Lower right: Magnified view of molecular mechanisms. Succinate binds to Sucnr1, while TAS2R and TAS3R, all GPCRs, detect other parasite-derived metabolites. Receptor activation triggers phospholipase C (PLCβ/γ), converting PIP2 to IP3 and DAG, leading to increased intracellular Ca2+ and Trpm5 channel opening. This cascade results in IL-25 release, enhanced ChAT expression, and activation of eicosanoid pathway-related proteins (COX1, COX2, and ALOX5). Adapted from Seminars in Cell & Developmental Biology, Vol. 150-151, Bas J, Jay P, Gerbe F, Intestinal tuft cells: Sentinels, what else?, Pages 35-42, Copyright (2023), with permission from Elsevier
Paper: Correction: Regulation of the tuft cell-ILC2 circuit in intestinal mucosal immunity. Kaiyu Shang, et al. Front Immunol. 2025;16(NA). PMC12199726, F1
Pathway figure: Molecular and cellular signaling of intestinal tuft cells in response to infections
